Drug: Tocopherol acetate (JP19)
KEGG drug D01735
Also called: Vectan (TN)

Properties
  Formula: C31H52O3
  Exact mass: 472.3916
  Mol weight: 472.74

Efficacy
  Supplement (vitamin E)

Classification
  Anatomical Therapeutic Chemical (ATC) classification > A ALIMENTARY TRACT AND METABOLISM > A11 VITAMINS > A11H OTHER PLAIN VITAMIN PREPARATIONS > A11HA Other plain vitamin preparations > A11HA03 Tocopherol (vit E)
  Therapeutic category of drugs in Japan > 3  Agents affecting metabolism > 31  Vitamins > 315  Vitamin E preparations > 3150  Vitamin E preparations
  Classification of Japanese OTC drugs > Agents for  urogenital organs and anus > 29 Hemorrhoid drugs for internal use
  Classification of Japanese OTC drugs > Nourishing tonics and health supplements > 34 Vitamin E based drugs
  Classification of Japanese OTC drugs > Nourishing tonics and health supplements > 41 Vitamin EC based drugs
  Classification of Japanese OTC drugs > Nourishing tonics and health supplements > 43 Vitamin containing supplements
  Classification of Japanese OTC drugs > Agents for integumentary system > 55 Chilblain and chap remedies
  Classification of Japanese OTC drugs > Agents for ophthalmologic use > 62 General eye drops
  Risk category of Japanese OTC drugs > Third-class OTC drugs > Inorganic and organic chemicals > Tocopherol acetate
  Drugs listed in the Japanese Pharmacopoeia > Chemicals

Comment
  Same as: C13202
  Therapeutic category: 3150
  ATC code: A11HA03
  Chemical structure group: DG00129
  Product (DG00129): D01530<JP> D01735<JP>
  Product (mixture): D04702<JP> D08830<JP>

Cross-references
  CAS: 7695-91-2
  PubChem: 7848798
  ChEBI: 182695 32321
  LigandBox: D01735
  J-GLOBAL: J24.809F
